# UDP-GLUCOSE_BIOSYNTHESIS_FROM_GLUCOSE_6-PHOSPHATE

Organism: Arabidopsis thaliana
Source: PlantGSEA

UDP-glucose biosynthesis (from glucose 6-phosphate)

Genes (17):
AVP1 DRT101 GlcNAc1pUT2 PGM PGM2 PGM3 PPa1 PPa2 PPa3 PPa4 PPa5 PPa6 UGP1 UGP2 USP VHP2;2 VP2

Collection: other
